Regulog: CzrA - Staphylococcaceae
Species: Staphylococcaceae
Database: RegPrecise 3
Biological process: Zinc resistance
Effector: Zinc ion, (Zn2+)
Regulator family: ArsR
Regulator type: Transcription factor
Regulation mode: repressor
Genomes: Staphylococcus aureus subsp. aureus N315 (2 genes); Staphylococcus epidermidis ATCC 12228 (2 genes); Staphylococcus haemolyticus JCSC1435 (2 genes); Staphylococcus saprophyticus subsp. saprophyticus ATCC 15305 (2 genes); Staphylococcus carnosus subsp. carnosus TM300 (2 genes); Staphylococcus capitis SK14 (2 genes)
Most common sites: AATATATGAACAAATATTCATATGAA, AATATATGAACAAATATTCATATGTT, AATATATGAACATATATTCATATATT, AATATATGAACAAATATTCATATATT, TATATATGAATAGTTGTTCATATATT, AATATATGAACAAATATTCATATAAA

Regulated gene orthologs, most conserved first:
- czrA (zinc resistance repressor): 6 of 6 genomes (SA1947, SE1746, SH0889, SSP0736, Sca_1651, STACA0001_0851)
- czrB (zinc resistance efflux pump): 6 of 6 genomes (SA1948, SE1747, SH0888, SSP0735, Sca_1652, STACA0001_0852)
